One subsystem of OptFlux repository model iLB1027, a genome-scale metabolic model of an organism that the file does not name: 1 reaction and 2 genes.
The model file names no subsystems; reactions are grouped by the subsystem or pathway that their identifiers have in BiGG, VMH, KEGG or MetaCyc, so a group may be only a fragment of its pathway.

1. Catalase, EC 1.11.1.21, 1.11.1.6
   2 Hydrogen peroxide → Oxygen + 2 H2O  (peroxisome)
   Genes: G_305564 or G_302601

Subsystem: ROS Detoxification